Relations of Homo sapiens SAMSN1 in Comparative Toxicogenomics Database, through Pathway Commons
Gene-to-gene relations here were derived automatically, often by joining two papers through a shared chemical. They need not mean that one gene acts on the other.

SAMSN1 changes the state of AREG [PMID 23159501, 28355232]; CSF2 [PMID 23159501, 28355232]; CXCL8 [PMID 21757418, 22331494, 23159502, 28355232]; IL1B [PMID 23159501, 23159502, 28355232]; IL6 [PMID 23159501, 23159502, 25219656, 28355232, 31268311]; MMP2 [PMID 26179980, 28355232]; TNF [PMID 23159501, 28355232, 31268311]; TP53 [PMID 21756780, 28355232].
SAMSN1 has its expression controlled by TGFB1 [PMID 30165855].
SAMSN1 is affected by (-)-demecolcine [PMID 23649840]; 17beta-estradiol [PMID 30165855, 31614463]; CGP 52608 [PMID 28238834]; Delta(9)-tetrahydrocannabinol [PMID 32103029]; Vincristine [PMID 23649840]; Zinc deficiency [PMID 18356318]; aflatoxin B1 [PMID 27153756]; all-trans-retinoic acid [PMID 21934132, 33167477]; benzo[a]pyrene [PMID 30453624, 32234424]; bisphenol A [PMID 25181051, 31601247, 33670352]; caffeine [PMID 35688186]; calcitriol [PMID 26485663]; carbamazepine [PMID 25979313]; cisplatin [PMID 27594783]; formaldehyde [PMID 23649840]; isotretinoin [PMID 20436886]; nickel atom [PMID 23195993, 25583101]; nickel sulfate [PMID 16780908]; ozone [PMID 35430440]; perfluorooctane-1-sulfonic acid [PMID 27153767]; triclosan [PMID 30510588]; valproic acid [PMID 25979313].
SAMSN1 is in a complex with RORA.